Caption: Progression of primary prostate adenocarcinoma to NEPC and EMT-navigated metastatic prostate cancer follows diverse differentiation spectra. Normal epithelial cells may undergo EMT via loss of basoapical polarity and creating a more irregularly shaped, mesenchymal phenotype. Tumor epithelial cells may, upon detaching from the ECM, also transdifferentiate to NEPC as a cellular response to ADT. Another pathway to the neuroendocrine phenotype is differentiation of cell with stem cell-like properties. In addition to the separate lineages, a potential connection and spectrum of differentiation between the two phenotypes within the microenvironment may have significant functional consequences on prostate tumor progression. ADT, androgen deprivation therapy; ECM, extracellular matrix; EMT, epithelial–mesenchymal transition; NEPC, neuroendocrine-prostate cancer; PSA, prostate-specific antigen; AR, androgen receptor; MEK, mitogen-activated protein kinase; AURKA, aurora kinase A; CRPC, castration-resistant prostate cancer.
Paper: Prostate tumor neuroendocrine differentiation via EMT: The road less traveled. Haley Dicken, et al. Asian J Urol. 2019 Jan;6(1):82-90. PMC6363600, F2
Pathway figure: Progression of primary prostate adenocarcinoma to NEPC and EMT-navigated metastatic prostate cancer follows diverse differentiation spectra
